Regulon: HexR regulon
Organism: Verminephrobacter eiseniae EF01-2
Source: RegPrecise 3
Regulator type: Transcription factor
Regulation mode: repressor (activator)
Size: 3 genes in 3 operons
Method: comparative genomics reconstruction; positions are relative to the first gene's start codon
Biological process: Central carbohydrate metabolism
Effector: 2-keto-3-deoxy-6-phosphogluconate
Regulator family: RpiR
Regulator locus tag: Veis_1778
Regulog: HexR - Comamonadaceae

Regulated operons:
- zwf. Site: ATGTAACGTGATTACAA at -44 (score 5). Genes: zwf (Veis_4223): Glucose-6-phosphate 1-dehydrogenase (EC 1.1.1.49).
- hexR. Site: TGCAAACCCGGTTACAT at -44 (score 4.6). Genes: hexR (Veis_1778): Central carbohydrate metabolism transcription regulator HexR, RpiR family.
- pgi. Site: TCGTAATCAAGTTACCA at -67 (score 4.5). Genes: pgi (Veis_4222): Glucose-6-phosphate isomerase (EC 5.3.1.9).
